Relations of Homo sapiens DSEL in Comparative Toxicogenomics Database, through Pathway Commons
This database curates links between chemicals and genes. Its gene-to-gene pairs are inferred by rule, often only because both genes are linked to the same chemical, so the cited papers may not show a direct effect.

DSEL has its expression controlled by NOG [PMID 27188386].
DSEL is affected by Lactic Acid [PMID 30851411]; N-methyl-4-phenylpyridinium [PMID 24810058]; acrylamide [PMID 32763439]; aflatoxin B1 [PMID 20106945, 27153756]; benzo[a]pyrene [PMID 27901495]; birabresib [PMID 35486664]; butanal [PMID 26079696]; calcitriol [PMID 21592394]; cisplatin [PMID 27392435]; cyclosporin A [PMID 20106945]; dorsomorphin [PMID 27188386]; methylmercury chloride [PMID 28001369]; nickel atom [PMID 24768652, 25583101]; nickel sulfate [PMID 22714537]; ozone [PMID 28652203]; perfluorononanoic acid [PMID 32588087]; phenylmercury acetate [PMID 26272509, 27188386]; sodium arsenite [PMID 22714537]; sunitinib [PMID 31533062]; testosterone [PMID 21592394]; trichostatin A [PMID 24935251]; urethane [PMID 28818685]; valproic acid [PMID 23179753, 24935251, 25979313, 26272509, 27188386, 28001369]; zoledronic acid [PMID 24714768].